Ces1c (MGI:MGI:95420)
GO-CAM causal activity model. Organism: Mus musculus.

Annotated activities:
- Ces1c has carboxylesterase activity; occurs in lung [PMID 4084216]
- Ces1c has carboxylesterase activity; occurs in serum [PMID 4084216]
- Ces1c has hydrolase activity, acting on ester bonds; occurs in metanephros [PMID 1180875, PMID 170908]
- Ces1c has hydrolase activity, acting on ester bonds; occurs in serum [PMID 2571576]
- Ces1c has hydrolase activity, acting on ester bonds; occurs in cellular_component; part of obsolete organic substance catabolic process (input ester) [PMID 216346]
- Ces1c has hydrolase activity, acting on ester bonds [PMID 1820020, PMID 6838491]
- Ces1c acts causally upstream of or within response to bacterium [PMID 23012479]
Other statements:
- Ces1c (located in extracellular region (part of serum)) [PMID 2571576]
- Ces1c (located in extracellular region (part of serum)) [PMID 4084216]
- Ces1c (located in extracellular region) [PMID 2571576]